Organism: Methanococcus aeolicus (strain ATCC BAA-1280 / DSM 17508 / OCM 812 / Nankai-3)

Member: GTP cyclohydrolase MptA, gene mptA (Maeo_1148), UniProt A6UW53, EC 3.5.4.39
  GTP + H2O = 7,8-dihydroneopterin 2',3'-cyclic phosphate + formate + diphosphate + H(+) [RHEA:25860]
  Cofactors: Fe(2+)
  Evidence for the pathway: by sequence model

Pathway: 5,6,7,8-tetrahydromethanopterin biosynthesis (cofactor biosynthesis) in Methanococcus aeolicus (strain ATCC BAA-1280 / DSM 17508 / OCM 812 / Nankai-3).
